Wang2016/2 - oncolytic efficacy of M1 virus-SNT model (BioModels BIOMD0000000781)

Organism: Homo sapiens
Publication: PMID 26976483
Annotated as: GO:0002418, NCIT:C62713

The paper describes a model of oncolytic virotherapy. Created by COPASI 4.25 (Build 207)
This model is described in the article: A mathematical model verifying potent oncolytic efficacy of M1 virus Zizi Wang, Zhiming Guo, Huaqin Peng Mathematical Biosciences 276 (2016) 19–27
Abstract: Motivated by the latest findings in a recent medical experiment [19] which identify a naturally occurring alphavirus (M1) as a novel selective killer targeting zinc-finger antiviral protein (ZAP)-deficient cancer cells, we propose a mathematical model to illustrate the growth of normal cells, tumor cells and the M1 virus with limited nutrient. In order to better understand biological mechanisms, we discuss two cases of the model: without competition and with competition. In the first part, the explicit threshold condi- tions for the persistence of normal cells (or tumor cells) is obtained accompanying with the biological explanations. The second part indicates that when competing with tumor cells, the normal cells will ex- tinct if M1 virus is ignored; Whereas, when M1 virus is considered, the growth trend of normal cells is similar to the one without competition. And by using uniformly strong repeller theorem, the minimum effective dosage of medication is explicitly found which is not reported in [19]. Furthermore, numerical simulations and corresponding biological interpretations are given to support our results.

Compartments: tme (size 1) NCIT:C94498

Species
- S: initial 0.1; NCIT:C1814. nutrient
- N: initial 0.2; CL:0000000. normal cell
- T: initial 0.1; CL:0001064. tumor

Reactions
1. nutrient supply: (nothing) => S
   rate = tme * Constant_flux__irreversible(a)
2. nutrient decay: S => (nothing)
   rate = tme * d * S
3. nutrient consumption N: S => (nothing)
   modifier: N (raises the rate)
   rate = tme * decrease(u1, S, N)
4. nutrient consumption T: S => (nothing)
   modifier: T (raises the rate)
   rate = tme * decrease(u2, S, T)
5. normal cell growth: (nothing) => N
   modifier: S (raises the rate)
   rate = tme * growth(r1, S, N, u1)
6. normal cell death: N => (nothing)
   rate = tme * death(d, e1, N)
7. tumor growth: (nothing) => T
   modifier: S (raises the rate)
   rate = tme * growth(r2, S, T, u2)
8. tumor death: T => (nothing)
   rate = tme * death(d, e2, T)

Rules and equations
- Q1 = a * r1 * u1 / (d * (d + e1))
- Q2 = a * r2 * u2 / (d * (d + e2))

Functions
- Constant_flux__irreversible(v) = v
- death(d, e, sub) = (d + e) * sub
- decrease(u, sub, mod) = u * sub * mod
- growth(r, mod, pro, u) = r * u * mod * pro

Parameters
a = 0.02 1; d = 0.02 1; u1 = 0.2 1; u2 = 0.5 1; r1 = 0.8 1; e1 = 0.01 1; r2 = 0.8 1; e2 = 0.008 1